Pathway: fatty acid beta-oxidation
Organism: Cavia porcellus (Guinea pig)

Class: Lipid metabolism

Member: Peroxisomal bifunctional enzyme, gene EHHADH, UniProt P55100, EC 4.2.1.17, 5.3.3.8, 1.1.1.35
  a (3S)-3-hydroxyacyl-CoA => a (2E)-enoyl-CoA + H2O [RHEA:16105]
  a 4-saturated-(3S)-3-hydroxyacyl-CoA => a (3E)-enoyl-CoA + H2O [RHEA:20724]
  a (3Z)-enoyl-CoA => a 4-saturated (2E)-enoyl-CoA [RHEA:45900]
  a (3E)-enoyl-CoA => a 4-saturated (2E)-enoyl-CoA [RHEA:45228]
  a (3S)-3-hydroxyacyl-CoA + NAD(+) => a 3-oxoacyl-CoA + NADH + H(+) [RHEA:22432]
  (2E)-2-methylbut-2-enoyl-CoA + H2O => (2S,3S)-3-hydroxy-2-methylbutanoyl-CoA [RHEA:31119]
  (3S)-hydroxyhexadecanoyl-CoA + NAD(+) => 3-oxohexadecanoyl-CoA + NADH + H(+) [RHEA:31159]
  (2E)-hexadecenoyl-CoA + H2O => (3S)-hydroxyhexadecanoyl-CoA [RHEA:31163]
  (2E)-hexadecenedioyl-CoA + H2O => (3S)-hydroxyhexadecanedioyl-CoA [RHEA:40259]
  (3S)-hydroxyhexadecanedioyl-CoA + NAD(+) => 3-oxohexadecanedioyl-CoA + NADH + H(+) [RHEA:40267]
  (2E,5Z)-tetradecadienoyl-CoA => (3E,5Z)-tetradecadienoyl-CoA [RHEA:47464]
  (2E,5Z)-octadienoyl-CoA => (3E,5Z)-octadienoyl-CoA [RHEA:49932]
  (3S)-hydroxydecanoyl-CoA + NAD(+) => 3-oxodecanoyl-CoA + NADH + H(+) [RHEA:31187]
  (3E)-decenoyl-CoA => (2E)-decenoyl-CoA [RHEA:45752]
  (3Z)-hexenoyl-CoA => (2E)-hexenoyl-CoA [RHEA:45748]
  (3E)-hexenoyl-CoA => (2E)-hexenoyl-CoA [RHEA:45736]
  (2E)-decenoyl-CoA + H2O => (3S)-hydroxydecanoyl-CoA [RHEA:31191]
  (2E)-hexenoyl-CoA + H2O => (3S)-hydroxyhexanoyl-CoA [RHEA:30547]
  Regulation: Enzyme activity enhanced by acetylation.
  Location: Peroxisome
  Function: Peroxisomal trifunctional enzyme possessing 2-enoyl-CoA hydratase, 3-hydroxyacyl-CoA dehydrogenase, and delta 3, delta 2-enoyl-CoA isomerase activities. Catalyzes two of the four reactions of the long chain fatty acids peroxisomal beta-oxidation pathway (By similarity). Can also use branched-chain fatty acids such as 2-methyl-2E-butenoyl-CoA as a substrate, which is hydrated into (2S,3S)-3-hydroxy-2-methylbutanoyl-CoA (By similarity). Optimal isomerase for 2,5 double bonds into 3,5 form isomerization in a range of enoyl-CoA species. Also able to isomerize both 3-cis and 3-trans double bonds into the 2-trans form in a range of enoyl-CoA species (By similarity). Regulates the amount of medium-chain dicarboxylic fatty acids which are essential regulators of all fatty acid oxidation pathways (By similarity). Also involved in the degradation of long-chain dicarboxylic acids through peroxisomal beta-oxidation (By similarity).
  Evidence for the pathway: by similarity
